Left side:
- (5Z,8Z,11Z,14Z)-eicosatetraenamide [arachidonoyl amine]: CHEBI:137830; formula C20H33NO, charge 0; SMILES CCCCC/C=C\C/C=C\C/C=C\C/C=C\CCCC(N)=O
- H2O [water]: CHEBI:15377; formula H2O, charge 0; SMILES O
Right side:
- (5Z,8Z,11Z,14Z)-eicosatetraenoate [arachidonate]: CHEBI:32395; formula C20H31O2, charge -1; SMILES CCCCC/C=C\C/C=C\C/C=C\C/C=C\CCCC(=O)[O-]
- NH4(+) [ammonium]: CHEBI:28938; formula H4N, charge 1; SMILES [NH4+]
Reaction SMILES (left to right): CCCCC/C=C\C/C=C\C/C=C\C/C=C\CCCC(N)=O.[H]O[H]>>CCCCC/C=C\C/C=C\C/C=C\C/C=C\CCCC(=O)[O-].[H][N+]([H])([H])[H]
Status: approved, chemically balanced.

Enzymes curated in Swiss-Prot (4 proteins, 4 organisms):
- Rattus norvegicus (Rat): Faah, Fatty-acid amide hydrolase 1 (P97612; physiological direction left-to-right; experimental; PMID:11128635, PMID:9299394)
- Homo sapiens (Human): FAAH, Fatty-acid amide hydrolase 1 (O00519; physiological direction left-to-right; by similarity)
- Mus musculus (Mouse): Faah, Fatty-acid amide hydrolase 1 (O08914; physiological direction left-to-right; by similarity)
- Sus scrofa (Pig): FAAH, Fatty-acid amide hydrolase 1 (Q9TUI8; physiological direction left-to-right; by similarity)

Literature: PMID:11128635, PMID:9299394

These participants make up RHEA:63016: (5Z,8Z,11Z,14Z)-eicosatetraenamide + H2O = (5Z,8Z,11Z,14Z)-eicosatetraenoate + NH4(+)
Specific form of: a fatty acylamide + H2O = a fatty acid + NH4(+) (RHEA:63032)
